Organism: Homo sapiens

Regulation collected from pathway and interaction resources:
Binding partners, no direction known: OTX2 [HuRI, IntAct; PMID 32296183]

Intercellular roles and location: intracellular, receptor

Target: AURKC
Identifier: Q9UQB9
Protein name: Aurora kinase C